# 3-oxo-5-beta-steroid 4-dehydrogenase (Uncharacterized protein, CELE_Y39G8B.1, UniProt Q9NAI5)

Organism: not recorded

## Reactions catalysed
5b-Dihydrotestosterone + NADP <=> Testosterone + NADPH + Hydrogen Ion
Androstenedione + NADPH + Hydrogen Ion => NADP + Etiocholanedione